Schematic reconstruction of the events triggered in the retina by hyperglycemia and reinforced by oxidative stress in a vicious cycle
Nutraceuticals for the Treatment of Diabetic Retinopathy. Maria Grazia Rossino, et al. Nutrients. 2019 Apr;11(4):771. PMC6520779, F2

Schematic reconstruction of the events triggered in the retina by hyperglycemia and reinforced by oxidative stress in a vicious cycle. Formation of advanced glycation end-products (AGE) as well as the activation of protein kinase C (PKC), of the polyol pathway, and of the hexosamine pathway, are the main diabetes-induced abnormalities related to diabetic retinopathy.

Text mining of the figure suggests these Homo sapiens genes: PRKCE, PRKCA, PRKCB, PRKCH, PRKCI, PRKCD, PRKCG, PRKD3, PRKCQ, PRKCZ
